PRL-2915
Type: peptide

Targets:
1. SST2 receptor [Sstr2] (antagonist; pKi 7.9; rat; PMID 9544214)
2. SST3 receptor [SSTR3] (antagonist; pKi 7.0; human; PMID 9544214)
3. SST4 receptor [SSTR4] (antagonist; pKi 6.0; human; PMID 10354394)
4. SST5 receptor [SSTR5] (antagonist; pKi 6.3; human; PMID 10354394)